Reaction catalysed:
- L-cysteate + H(+) = taurine + CO2
Rhea reactions: L-cysteate + H(+) = taurine + CO2 (RHEA:25221)

This is EC 4.1.1.122, L-cysteate decarboxylase.
Class: Lyases (EC 4.-.-.-) > Carbon-carbon lyases (EC 4.1.-.-) > Carboxy-lyases (EC 4.1.1.-)
Comments:
- Requires pyridoxal 5'-phosphate.
- The enzyme, characterized from chicken, is specific for L-cysteate and has poor activity with 3-sulfino-L-alanine. cf. EC 4.1.1.29.
